Organism: Saccharomyces cerevisiae S288C
Source: YeastPathways SGD 22.5

Reaction steps:
1. H+ + sulfate + ATP <=> adenosine 5'-phosphosulfate + diphosphate (EC 2.7.7.4)
   enzyme: sulfate adenylyltransferase, encoded by MET3 (YJR010W); cofactors: Mg2+; inhibited by adenosine 5'-phosphosulfate (allosteric), AMP (competitive), hydrogen sulfide; evidence: experimental. Note: Sulfate adenylyltransferase catalyzes the first reaction in the yeast sulfate assimilation pathway. This is the first of two sequential sulfate activation reactions. [PMID 9409150, 4582048]
2. adenosine 5'-phosphosulfate + ATP => H+ + 3'-phosphoadenylyl-sulfate + ADP (EC 2.7.1.25)
   enzyme: adenylylsulfate kinase, encoded by MET14 (YKL001C); evidence: experimental

Genes (2): MET3, MET14

The pathway described above is: sulfate activation (for sulfonation)

Identifier: PWY-5340
Synonyms: sulfation pathway
Pathway class: Metabolite Activation; Sulfur Compound Metabolism
Part of: assimilatory sulfate reduction I
